Organism: Homo sapiens

Regulation collected from pathway and interaction resources:
- AR (Androgen receptor) regulates transcription of [this gene product] [HTRIdb; PMID 20610535]
- FOXP3 (Forkhead box protein P3) regulates transcription of [this gene product] [HTRIdb; PMID 20554955]

Target: ADGB
Identifier: Q8N7X0
Protein name: Androglobin